Excitatory Amino Acid Agents
Homo sapiens, Comparative Toxicogenomics Database, MeSH D018683

Interactions in context:
- Dinoprostone inhibits the reaction [Excitatory Amino Acid Agents results in increased activity of [PTGER2 protein co-treated with GLRA3 protein]] (PMID 15131310)
- Excitatory Amino Acid Agents results in increased activity of [PTGER2 protein co-treated with GLRA3 protein] (PMID 15131310)
